# lactate dehydrogenase (NAD+,ferredoxin) subunit LctD
KEGG ortholog K26113
Symbol: lctD
EC: 1.1.1.436

Reactions catalysed:
  (R)-Lactate + 2 NAD+ + 2 Reduced ferredoxin <=> Pyruvate + 2 NADH + 2 Oxidized ferredoxin (R13049)
  (S)-Lactate + 2 NAD+ + 2 Reduced ferredoxin <=> Pyruvate + 2 NADH + 2 Oxidized ferredoxin (R13050)

Pathways:
  Pyruvate metabolism (map00620)
  Metabolic pathways (map01100)

Functional classification:
  Enzymes > 1. Oxidoreductases > 1.1  Acting on the CH-OH group of donors > 1.1.1  With NAD+ or NADP+ as acceptor > 1.1.1.436  lactate dehydrogenase (NAD+,ferredoxin)

Cross-references:
  COG: COG0277

References:
  Weghoff MC et al. A novel mode of lactate metabolism in strictly anaerobic bacteria. Environ Microbiol 17:670-7 (2015) doi:10.1111/1462-2920.12493
